Elf1: innate immunity interactions
Curated in InnateDB. Organism: Mus musculus.

- Elf1 physically associates with Fcer1a promoter (physical association; Fcer1a DNA). chromatin immunoprecipitation assay, mast cell, bone marrow, PMID 18629488
- Elf1 transcriptionally up-regulate Fcer1a (transcriptional regulation; Fcer1a DNA). chromatin immunoprecipitation assay, mononuclear cell, bone marrow, PMID 18629488